Organism: Lactobacillus fermentum IFO 3956
Source: RegPrecise 3
Regulator type: RNA regulatory element
Size: 1 genes in 1 operons
Method: comparative genomics reconstruction; positions are relative to the first gene's start codon

Regulated operons:
- leuS. Element: AATATCAGACCGGAA... at -275 (score 99.3). Genes: leuS (LAF_1354): Leucyl-tRNA synthetase (EC 6.1.1.4).

Regulon: T-box(Leu) regulon
Biological process: Amino acid metabolism
Effector: Leu-tRNA
Regulator family: RF00230
Regulog: T-box(Leu) - Lactobacillaceae
